A drug

Properties
Formula: C15H17O3. 2H2O. Na
Exact mass: 304.1287
Mol weight: 304.31

Efficacy
Analgesic, Anti-inflammatory, Antipyretic, COX inhibitor

Targets
PTGS2 (COX2)
PTGS1 (COX1)

Pathways of the targets
Arachidonic acid metabolism (hsa00590)

Class
Anti-inflammatory
DG01504  Nonsteroidal anti-inflammatory drug (NSAID)
DG01908  Anti-inflammatory drug, propionic acid derivative

This drug is Loxoprofen sodium hydrate (JP18).
KEGG drug D01709
Also called: Lorfenamin (TN); Loxonin (TN)

Classification
Anatomical Therapeutic Chemical (ATC) classification > M MUSCULO-SKELETAL SYSTEM > M01 ANTIINFLAMMATORY AND ANTIRHEUMATIC PRODUCTS > M01A ANTIINFLAMMATORY AND ANTIRHEUMATIC PRODUCTS, NON-STEROIDS > M01AE Propionic acid derivatives > M01AE19 Loxoprofen
Anatomical Therapeutic Chemical (ATC) classification > M MUSCULO-SKELETAL SYSTEM > M02 TOPICAL PRODUCTS FOR JOINT AND MUSCULAR PAIN > M02A TOPICAL PRODUCTS FOR JOINT AND MUSCULAR PAIN > M02AA Antiinflammatory preparations, non-steroids for topical use > M02AA31 Loxoprofen
Therapeutic category of drugs in Japan > 1  Agents affecting nervous system and sensory organs > 11  Agents affecting central nervous system > 114  Antipyretics and analgesics, anti-inflammatory agents > 1149  Others
Therapeutic category of drugs in Japan > 2  Agents affecting individual organs > 26  Epidermides > 264  Analgesics, anti-itchings, astringents, anti-inflammatory agents > 2649  Others
Classification of Japanese OTC drugs > Agents for nervous and sensory systems > 03 Antipyretic analgesic agents
Risk category of Japanese OTC drugs > Drugs requiring guidance > New approved switch OTC drugs > Loxoprofen sodium hydrate, d-chlorpheniramine maleate, dihydrocodeine phosphate, dl-methylephedrine hydrochloride, guaifenesin and caffeine
Risk category of Japanese OTC drugs > Drugs requiring guidance > New approved switch OTC drugs > Loxoprofen sodium hydrate, bromhexine hydrochloride, clemastine fumarate, dihydrocodeine phosphate and dl-methylephedrine hydrochloride
Risk category of Japanese OTC drugs > Drugs requiring guidance > New approved switch OTC drugs > Loxoprofen sodium hydrate, mequitazine, L-carbocisteine and tipepidine hibenzate
Risk category of Japanese OTC drugs > First-class OTC drugs > Inorganic and organic chemicals > Loxoprofen
Risk category of Japanese OTC drugs > Second-class OTC drugs > Inorganic and organic chemicals > Loxoprofen
Drug groups > Anti-inflammatory > DG01504  Nonsteroidal anti-inflammatory drug (NSAID) > DG01908  Anti-inflammatory drug, propionic acid derivative > DG01251  Loxoprofen
Drug classes > Anti-inflammatory > DG01504  Nonsteroidal anti-inflammatory drug (NSAID)
Target-based classification of drugs > Enzymes > Oxidoreductases (EC1) > Prostaglandin synthase > PTGS1 (COX1)
Target-based classification of drugs > Enzymes > Oxidoreductases (EC1) > Prostaglandin synthase > PTGS2 (COX2)
Drugs listed in the Japanese Pharmacopoeia > Chemicals
Rx-to-OTC switch list in Japan [br08314.html]

Comment
Propionic acid derivative
Therapeutic category: 1149 2649
ATC code: M01AE19 M02AA31
Chemical structure group: DG01251
Product (DG01251): D01709<JP>

Cross-references
CAS: 80382-23-6
PubChem: 7848772
LigandBox: D01709
NIKKAJI: J22.352B
